methylenetetrahydrofolate dehydrogenase (NAD+)
EC 1.5.1.15
Class: Oxidoreductases > Acting on the CH-NH group of donors > With NAD+ or NADP+ as acceptor
Systematic name: 5,10-methylenetetrahydrofolate:NAD+ oxidoreductase

[Reaction]
* 5,10-methylenetetrahydrofolate + NAD+ = 5,10-methenyltetrahydrofolate + NADH + H+

[Reactions in KEGG]
* 5,10-Methylenetetrahydrofolate + NAD+ <=> 5,10-Methenyltetrahydrofolate + NADH (R01218)

[Substrates]
* 5,10-methylenetetrahydrofolate; NAD+

[Products]
* 5,10-methenyltetrahydrofolate; NADH; H+

[Pathways]
* One carbon pool by folate (map00670)
* Metabolic pathways (map01100)

[Orthologs]
* methylenetetrahydrofolate dehydrogenase (NAD+) (MTD1, K00295): budding yeast MTD1
* methylenetetrahydrofolate dehydrogenase(NAD+) / 5,10-methenyltetrahydrofolate cyclohydrolase (MTHFD2, K13403): human MTHFD2, MTHFD2L

[History]
* EC 1.5.1.15 created 1978

[References]
* Moore MR et al. Purification and characterization of nicotinamide adenine dinucleotide-dependent methylenetetrahydrofolate dehydrogenase from Clostridium formicoaceticum. J Biol Chem 249:5250-3 (1974) PMID:4153026
